SgcC2-3-chloro-beta-tyrosine (cpd36964) in ModelSEED biochemistry

formula C23H35ClN4O10PR2S, charge 1; SMILES *[NH2+][C@@H](COP(=O)([O-])OCC(C)(C)[C@@H](O)C(=O)NCCC(=O)NCCSC(=O)C[C@H]([NH3+])c1ccc(O)c(Cl)c1)C(*)=O

Synonyms: (3S)-3-amino-3-(3-chloro-4-hydroxyphenyl)propanoyl-[peptidyl-carrier protein SgcC2]; (S)-3-chloro-beta-tyrosyl-[SgcC2]

MetaCyc SgcC2-3-chloro-beta-tyrosine

Formed in:
- O2 + H+ + Cl- + FADH2 + SgcC2-beta-tyrosine <=> 2 H2O + FAD + SgcC2-3-chloro-beta-tyrosine (rxn44394)
Consumed in:
- O2 + FADH2 + SgcC2-3-chloro-beta-tyrosine <=> H2O + FAD + SgcC2-3-chloro-5-hydroxy-beta-tyrosine (rxn45125, EC 1.14.14.15)